Relations of Homo sapiens ZSWIM3 in Comparative Toxicogenomics Database, through Pathway Commons
Pathway Commons computed the links between genes from records about chemicals. Many just mean that two genes share a chemical or a treatment in the cited papers.

ZSWIM3 has its expression controlled by INS [PMID 28628672].
ZSWIM3 is affected by 3-isobutyl-1-methyl-7H-xanthine [PMID 28628672]; Delta(9)-tetrahydrocannabinol [PMID 29408467, 29691375]; N(alpha)-methyl-L-tryptophan [PMID 31054353]; aristolochic acid A [PMID 33212167]; benzo[a]pyrene [PMID 27901495]; bisphenol A [PMID 28628672]; cadmium atom [PMID 21297354, 35301059]; copper(II) sulfate [PMID 19549813]; dexamethasone [PMID 28628672]; doxorubicin [PMID 29803840]; indometacin [PMID 28628672]; iron dichloride [PMID 35984750]; leflunomide [PMID 28988120]; menadione [PMID 20044591]; paracetamol [PMID 29067470]; titanium dioxide [PMID 34973136]; valproic acid [PMID 25979313, 28001369, 29154799].